A tailoring enzyme of natural product biosynthesis.

Membrane-associated glycosyltransferase that transfers β-D-glucose from UDP-D-glucose to the C-24 hydroxyl of one α-L-vancosamine moiety of antarmycin C, yielding antarmycin A.

Reaction 1: glycosylation. Transfer of β-D-glucose to the C-24 hydroxyl of one α-L-vancosamine moiety of antarmycin C, yielding antarmycin A
  CC1/C=C/C=C/C(=O)OC(C(C)C(O)C(C)C2(O)CC(OC3CC(C)(N)C(O)C(C)O3)C(C)C(C)O2)C(C)/C=C/C=C/C(=O)OC1C(C)C(O)C(C)C1(O)CC(OC2CC(C)(N)C(O)C(C)O2)C(C)C(C)O1 => CC1C=CC=CC(=O)OC(C(C)C(O)C(C)C2(O)CC(OC3CC(C)(N)C(OC4OC(CO)C(O)C(O)C4O)C(C)O3)C(C)C(C)O2)C(C)C=CC=CC(=O)OC1C(C)C(O)C(C)C1(O)CC(OC2CC(C)(N)C(O)C(C)O2)C(C)C(C)O1 (Glucosylation of antarmycin C (3) to yield antarmycin A (1), validated by in vitro microsomal fraction assay using UDP-D-glucose as sugar donor.)
  reaction SMARTS: [#6:1]-[#6:2]1-[#6:46](-[#6:47](-[#6:49](-[#6:51](-[#6:53]2(-[#8:72]-[#6:70](-[#6:71])-[#6:68](-[#6:69])-[#6:56](-[#8:57]-[#6:58]3-[#8:67]-[#6:65](-[#6:66])-[#6:63](-[#8:64])-[#6:60](-[#7:62])(-[#6:61])-[#6:59]-3)-[#6:55]-2)-[#8:54])-[#6:52])-[#8:50])-[#6:48])-[#8:45]-[#6:43](=[#8:44])-[#6:42]=[#6:41]-[#6:40]=[#6:39]-[#6:37](-[#6:38])-[#6:10](-[#6:11](-[#6:13](-[#6:15](-[#6:17]2(-[#8:36]-[#6:34](-[#6:35])-[#6:32](-[#6:33])-[#6:20](-[#8:21]-[#6:22]3-[#8:31]-[#6:29](-[#6:30])-[#6:27](-[#8:28])-[#6:24](-[#7:26])(-[#6:25])-[#6:23]-3)-[#6:19]-2)-[#8:18])-[#6:16])-[#8:14])-[#6:12])-[#8:9]-[#6:7](=[#8:8])-[#6:6]=[#6:5]-[#6:4]=[#6:3]-1>>[#6:1]-[#6:2]1-[#6:46](-[#6:47](-[#6:49](-[#6:51](-[#6:53]2(-[#8:72]-[#6:70](-[#6:71])-[#6:68](-[#6:69])-[#6:56](-[#8:57]-[#6:58]3-[#8:67]-[#6:65](-[#6:66])-[#6:63](-[#8:64])-[#6:60](-[#7:62])(-[#6:61])-[#6:59]-3)-[#6:55]-2)-[#8:54])-[#6:52])-[#8:50])-[#6:48])-[#8:45]-[#6:43](=[#8:44])-[#6:42]=[#6:41]-[#6:40]=[#6:39]-[#6:37](-[#6:38])-[#6:10](-[#6:11](-[#6:13](-[#6:15](-[#6:17]2(-[#8:36]-[#6:34](-[#6:35])-[#6:32](-[#6:33])-[#6:20](-[#8:21]-[#6:22]3-[#8:31]-[#6:29](-[#6:30])-[#6:27](-[#8:28]-[#6]4-[#6](-[#8])-[#6](-[#8])-[#6](-[#8])-[#6](-[#6]-[#8])-[#8]-4)-[#6:24](-[#7:26])(-[#6:25])-[#6:23]-3)-[#6:19]-2)-[#8:18])-[#6:16])-[#8:14])-[#6:12])-[#8:9]-[#6:7](=[#8:8])-[#6:6]=[#6:5]-[#6:4]=[#6:3]-1
  EC 2.4.1
  evidence: In vitro assay, Knock-out studies; doi:10.1021/jacsau.4c00912

References: doi:10.1021/jacsau.4c00912

The enzyme is AntD, Glycosyltransferase (MITE MITE0000269; genpept WJP00505.1).